Reactions of a pathway with the enzymes measured for them (part 5 of 5)
618. NADP+ + Glycolate <-> H+ + NADPH + Glyoxylate
   glyoxylate reductase (NADP+) (EC 1.1.1.79): Arabidopsis thaliana GLYR2 (F4I907); Escherichia coli; Rattus norvegicus Grhpr (B0BN46); Saccharomyces cerevisiae; Spinacia oleracea; Zea mays
   glyoxylate reductase (EC 1.1.1.26): Zea mays
   inhibitors (-): Sulfate
619. H2O + 2-Hydroxy-6-oxoocta-2,4,7-trienoate <-> Acrylate + 2-Hydroxy-2,4-pentadienoate
620. H2O + S-1,5-Cyclohexadiene-1-carboxylate coenzymeA <-> 6-Hydroxycyclohex-1-enecarbonyl-CoA
621. S-1,5-Cyclohexadiene-1-carboxylate coenzymeA <-> Cyclohex-2,5-diene-1-carboxyl-CoA
622. S-1,5-Cyclohexadiene-1-carboxylate coenzymeA <-> Cyclohex-1,4-diene-1-carboxyl-CoA
623. O2 + 2,3-Dihydroxybenzoate <-> 3-Carboxy-2-hydroxymuconate semialdehyde
624. 2,3-Dihydroxybenzoate <-> CO2 + Catechol
625. 5,6-Dichloro-1,3-cyclohexadiene <-> 2 Cl- + Benzene
626. 5,6-Dichloro-1,3-cyclohexadiene <-> Cl- + Chlorobenzene
627. H2O + Deisopropyldeethylatrazine <-> NH3 + 2-Chloro-4-hydroxy-6-amino-1,3,5-triazine
628. H2O + Deisopropylhydroxyatrazine <-> NH3 + 2,4-Dihydroxy-6-(N'-ethyl)amino-1,3,5-triazine
629. H2O + N-Isopropylammelide <-> 2-Aminopropane + Cyanuric acid
630. H2O + 2-Hydroxy-6-ketononatrienedioate <-> Fumarate + 2-Hydroxy-2,4-pentadienoate
631. 2-Chloro-cis,cis-muconate <-> HCl + trans-4-Carboxymethylenebut-2-en-4-olide
632. H2O + N-Cyclopropylammelide <-> Cyanuric acid + Cyclopropylamine
633. NAD+ + (Hydroxymethylphenyl)succinyl-CoA <-> NADH + H+ + Benzoylsuccinyl-CoA
634. NADP+ + 3-Hydroxybutanoyl-CoA <-> H+ + NADPH + Acetoacetyl-CoA
   3-oxoacyl-[acyl-carrier-protein] reductase (EC 1.1.1.100): Homo sapiens FASN (P49327)
635. 2 H2O + NH3 + 6 Oxidized ferredoxin <-> 7 H+ + 6 Reduced ferredoxin + Nitrite
   enzyme (EC ): Equus caballus CYCS (P00004), MB (P68082)
636. Coenzyme F420 + Hydrogen <-> Reduced coenzyme F420
637. H2O + 2-Hydroxy-6-oxo-6-(4'-chlorophenyl)-hexa-2,4-dienoate <-> 2-Hydroxy-2,4-pentadienoate + 4-Chlorobenzoate
   2,6-dioxo-6-phenylhexa-3-enoate hydrolase (EC 3.7.1.8): Burkholderia cepacia bphD (Q2VLB9)
638. 2-Carboxy-2-hydroxy-8-carboxychromene <-> 2-Hydroxy-3-carboxybenzalpyruvate
639. 2,3,5-Trichloro-cis,cis-muconate <-> HCl + 2,5-Dichloro-carboxymethylenebut-2-en-4-olide
640. 2 H2O + 2-(Acetamidomethylene)succinate <-> CO2 + NH3 + Acetate + Succinate semialdehyde
641. NAD+ + H2O + 5-Oxopentanoate <-> NADH + H+ + Glutarate
   L-glutamate gamma-semialdehyde dehydrogenase (EC 1.2.1.88): Homo sapiens
642. L-erythro-3-Methylmalyl-CoA <-> H2O + Mesaconyl-CoA
643. 2 H2O + 1,4,5,6-Tetrahydro-6-oxonicotinate <-> NH3 + (S)-2-Formylglutarate
   enamidase (EC 3.5.2.18): Eubacterium barkeri Ena (Q0QLE9)
644. H2O + NADP+ + Succinate semialdehyde <-> H+ + NADPH + Succinate
   2,5-dioxovalerate dehydrogenase (EC 1.2.1.26): Acinetobacter baylyi ACIAD0131 (Q6FFQ0); Halobacterium volcanii
   succinate-semialdehyde dehydrogenase (NADP+) (EC 1.2.1.79): Mycobacterium bovis; Mycobacterium smegmatis; Mycobacterium tuberculosis gabD2 (P9WNX7), gabD1 (P9WNX9)
   aldehyde reductase (EC 1.1.1.21): Sus scrofa
645. H+ + NADPH + Succinate semialdehyde <-> NADP+ + 4-Hydroxybutanoate
   alcohol dehydrogenase (NADP+) (EC 1.1.1.2): Homo sapiens AKR1A1 (P14550); Sus scrofa
   With NAD(+) or NADP(+) as acceptor (EC 1.1.1): Homo sapiens AKR7A2 (O43488); Rattus norvegicus Akr7a3 (P38918), Akr7a2 (Q8CG45)
   Succinic semialdehyde reductase (EC 1.1.1.n11): Arabidopsis thaliana GLYR2 (F4I907); Homo sapiens AKR7A2 (O43488); Metallosphaera sedula; Mus musculus Akr7a2 (Q8CG76); Rattus norvegicus Akr7a3 (P38918)
   Oxidoreductases (EC 1): Rattus norvegicus Akr7a3 (P38918)
   inhibitors (-): 4-Hydroxybenzaldehyde; Citrate; N-Formylglycine; Succinate; Tartrate
646. NAD+ + H2O + Succinate semialdehyde <-> NADH + H+ + Succinate
   succinate-semialdehyde dehydrogenase (NAD+) (EC 1.2.1.24): Acinetobacter baylyi tgnE (Q6F9G0); Homo sapiens ALDH5A1 (P51649)
   aldehyde dehydrogenase (NAD+) (EC 1.2.1.3): Bos taurus; Homo sapiens; Rattus norvegicus
   L-glutamate gamma-semialdehyde dehydrogenase (EC 1.2.1.88): Homo sapiens; Rattus norvegicus Aldh4a1 (P0C2X9)
   2,5-dioxovalerate dehydrogenase (EC 1.2.1.26): Acinetobacter baylyi ACIAD0131 (Q6FFQ0)
   succinate-semialdehyde dehydrogenase (NADP+) (EC 1.2.1.79): Mycobacterium tuberculosis gabD2 (P9WNX7), gabD1 (P9WNX9)
   inhibitors (-): AMP
647. H2O + 2-Hydroxy-2,4-pentadienoate <-> 4-Hydroxy-2-oxopentanoate
   2-oxopent-4-enoate hydratase (EC 4.2.1.80): Burkholderia xenovorans LB400 mhpD (Q13VU0); Escherichia coli mhpD (P77608)
   inhibitors (-): Oxalate; Pyruvate
   cofactors: Mg2+; Mn2+
648. 2 H+ + cis-1,2-Dichloroethene <-> HCl + Vinyl chloride
649. 2 H+ + trans-1,2-Dichloroethene <-> HCl + Vinyl chloride
650. N-gamma-Acetyldiaminobutyrate <-> H2O + Ectoine
651. D-Ribulose 5-phosphate <-> D-Xylulose 5-phosphate
   ribulose-phosphate 3-epimerase (EC 5.1.3.1): Escherichia coli alsE (P32719); Oryza sativa Os09g0505700 (Q9SE42); Solanum tuberosum Q43843; Spinacia oleracea RPE (Q43157); Streptococcus pyogenes rpe (Q9A1H8)
   cofactors: Co2+; Mn2+; Zn2+
652. ATP + D-Ribulose 5-phosphate <-> ADP + D-Ribulose 1,5-bisphosphate
   phosphoribulokinase (EC 2.7.1.19): Spinacia oleracea P07591, P09559, P09856
   activators (+): 1,4-Dithiothreitol; Thioredoxin f; Thioredoxin m
   cofactors: Mg2+
653. 2-Naphthoic acid <-> 1-Hydroxy-2-naphthoate
654. 2-Naphthoic acid <-> 5,6,7,8-Tetrahydro-2-naphthoic acid
655. H2O + 2-Hydroxy-4-(1-oxo-1,3-dihydro-2H-inden-2-ylidene)-but-2-enoic acid <-> Pyruvate + 2-Formyl-1-indanone
656. H2O + 2-Hydroxy-4-(2-oxo-1,3-dihydro-2H-inden-1-ylidene)but-2-enoic acid <-> Pyruvate + 1-Formyl-2-indanone
657. NAD+ + 3-Oxoadipate <-> NADH + H+ + 2-Maleylacetate
658. NADP+ + 3-Oxoadipate <-> H+ + NADPH + 2-Maleylacetate
659. 3-Phosphonopyruvate <-> CO2 + 2-Phosphonoacetaldehyde
   phosphonopyruvate decarboxylase (EC 4.1.1.82): Bacteroides fragilis
   activators (+): Mg2+
660. H2O + (2R)-2-Phospho-3-sulfolactate <-> Phosphate + (2R)-3-Sulfolactate
661. Dibromobisphenol A <-> Monobromobisphenol A + Hydrobromic acid
662. NAD+ + H2O + 2-Hydroxy-5-methyl-cis,cis-muconic semialdehyde <-> NADH + H+ + 2-Hydroxy-5-methyl-cis,cis-muconate
663. H2O + 2-Hydroxy-5-methyl-cis,cis-muconic semialdehyde <-> Formate + 2-Hydroxy-cis-hex-2,4-dienoate
664. H+ + NADPH + O2 + 4-Aminobenzoate <-> H2O + NADP+ + CO2 + 4-Hydroxyaniline
665. H2O + 2,6-Dichlorohydroquinone <-> HCl + 6-Chlorobenzene-1,2,4-triol
666. H2O + O2 + 2,6-Dichlorohydroquinone <-> HCl + 2-Chloromaleylacetate
667. H+ + NADPH + 1,4-Benzoquinone <-> NADP+ + Hydroquinone
   thioredoxin-disulfide reductase (EC 1.8.1.9): Rattus norvegicus Txnrd1 (O89049)
   3alpha-hydroxysteroid dehydrogenase (B-specific) (EC 1.1.1.50): Rattus norvegicus
   With NAD(+) or NADP(+) as acceptor (EC 1.1.1): Homo sapiens CBR4 (Q8N4T8)
   NAD(P)H dehydrogenase (quinone) (EC 1.6.5.2): Kluyveromyces marxianus QOR (Q8NJJ9)
   p-benzoquinone reductase (NADPH) (EC 1.6.5.6): Pseudomonas sp. pnpB (C1I202)
   cofactors: Riboflavin-5-phosphate
668. H2O + Ureidoglycine <-> NH3 + (-)-Ureidoglycolate
669. NADP+ + (-)-Ureidoglycolate <-> H+ + NADPH + Oxalureate
670. NAD+ + (-)-Ureidoglycolate <-> NADH + H+ + Oxalureate
671. H2O + (-)-Ureidoglycolate <-> CO2 + 2 NH3 + Glyoxylate
   ureidoglycolate amidohydrolase (EC 3.5.1.116): Glycine max; Oryza sativa
672. H2O + Urea <-> CO2 + 2 NH3
   urease (EC 3.5.1.5): Canavalia ensiformis P07374; Enterobacter aerogenes ureC (P18314), ureB (P18315), ureA (P18316); Helicobacter pylori ureA (P14916), ureB (P69996); Lactobacillus fermentum; Oryza sativa; Streptococcus salivarius ureC (P50047), ureA (Q55053), ureB (Q55054)
   inhibitors (-): Mn2+
   cofactors: Ni2+
673. Urea <-> H2O + Cyanamide
   cyanamide hydratase (EC 4.2.1.69): Myrothecium verrucaria CAH (P22143); Saccharomyces cerevisiae DDI2 (P0CH63)
   inhibitors (-): Cyanide
674. 3-Sulfomuconate <-> 4-Sulfolactone
675. H+ + NADPH + O2 + 4-Chlorophenol <-> H2O + NADP+ + 4-Chlorocatechol
676. O2 + 3,5-Dichlorocatechol <-> 2,4-Dichloro-cis,cis-muconate
677. H+ + NADPH + O2 + 4'-Hydroxyacetophenone <-> H2O + NADP+ + 4-Hydroxyphenylacetate
   4-hydroxyacetophenone monooxygenase (EC 1.14.13.84): Pseudomonas fluorescens hapE (Q93TJ5)
   inhibitors (-): 3-Aminopyridine adenine dinucleotide phosphate
   cofactors: FAD
678. H2O + 5-Hydroxyisourate <-> 5-Hydroxy-2-oxo-4-ureido-2,5-dihydro-1H-imidazole-5-carboxylate
   hydroxyisourate hydrolase (EC 3.5.2.17): Glycine max HIUH (Q8S3J3)
679. H2O + 2,4-Dihydroxy-6-amino-1,3,5-triazine <-> NH3 + Cyanuric acid
680. H2O + 6-Hexanolide <-> 6-Hydroxyhexanoate
681. L-Fuculose 1-phosphate <-> Glycerone phosphate + L-Lactaldehyde
   L-fuculose-phosphate aldolase (EC 4.1.2.17): Escherichia coli fucA (P0AB87)
682. 2-Hydroxy-3-carboxy-6-oxo-7-methylocta-2,4-dienoate <-> CO2 + 2-Hydroxy-6-oxo-7-methylocta-2,4-dienoate
683. H2O2 + 2,5-Dihydroxybenzoate <-> H2O + O2 + Gentisate aldehyde
684. 2,5-Dihydroxybenzoate <-> CO2 + Hydroquinone
685. O2 + 2,5-Dihydroxybenzoate <-> 3-Maleylpyruvate
   gentisate 1,2-dioxygenase (EC 1.13.11.4): Pseudomonas alcaligenes xlnE (Q9S3U6); Pseudomonas putida C3VEG4; Ralstonia sp.
686. Naphthyl-2-hydroxymethyl-succinyl CoA <-> 2 H+ + Naphthyl-2-oxomethyl-succinyl-CoA
687. 2-Hydroxy-2H-benzo[h]chromene-2-carboxylate <-> cis-4-(1'-Hydroxynaphth-2'-yl)-2-oxobut-3-enoate
688. 2,4,5-Trichloro-2,5-cyclohexadiene-1-ol <-> HCl + 2,5-Dichlorophenol
689. H2O + 2,4,5-Trichloro-2,5-cyclohexadiene-1-ol <-> HCl + 2,5-Dichloro-2,5-cyclohexadiene-1,4-diol
690. 5-Carboxymethyl-2-hydroxymuconate <-> 5-Carboxy-2-oxohept-3-enedioate
691. Hydroxymethylbilane <-> H2O + Uroporphyrinogen III
   uroporphyrinogen-III synthase (EC 4.2.1.75): Escherichia coli hemD (P09126)
692. Phenylpropanoate <-> 3-(3-Hydroxy-phenyl)-propanoic acid
693. NAD+ + Phenylpropanoate <-> NADH + H+ + trans-Cinnamate
694. 2-Hydroxy-7-hydroxymethylchromene-2-carboxylate <-> 2-Hydroxy-4-hydroxymethylbenzalpyruvate
695. 2-Hydroxy-8-methylchromene-2-carboxylate <-> 2-Hydroxy-3-methylbenzalpyruvate
696. NAD+ + H2O + Gentisate aldehyde <-> NADH + H+ + 2,5-Dihydroxybenzoate
697. 4-Maleylacetoacetate <-> 4-Fumarylacetoacetate
698. O2 + 1,1-Dichloro-2-(dihydroxy-4'-chlorophenyl)-2-(4'-chlorophenyl)ethylene <-> 6-Oxo-2-hydroxy-7-(4'-chlorophenyl)-3,8,8-trichloroocta-2E,4E,7E-trienoate
699. NADH + H+ + O2 + Methane <-> NAD+ + H2O + Methanol
   methane monooxygenase (soluble) (EC 1.14.13.25): Methylosinus trichosporium mmoB (P27356)
   enzyme (EC ): Methylosinus trichosporium
700. 2-Hydroxymuconate <-> (Z)-5-Oxohex-2-enedioate
   2-hydroxymuconate tautomerase (EC 5.3.2.6): Bacillus subtilis ywhB (P70994); Leptothrix cholodnii Lcho_3339 (B1Y2E4); Pseudomonas putida xylH (Q01468)
701. NAD+ + Glycol <-> NADH + H+ + Glycolaldehyde
   alcohol dehydrogenase (EC 1.1.1.1): Homo sapiens ADH1B (P00325), ADH1C (P00326), ADH1A (P07327), ADH4 (P08319)
   L-iditol 2-dehydrogenase (EC 1.1.1.14): Ovis aries SORD (P07846)
   glycerol dehydrogenase (EC 1.1.1.6): Escherichia coli
702. ATP + Coenzyme A + Anthranilate <-> Diphosphate + AMP + Anthranilyl-CoA
703. Coenzyme A + Benzoyl acetyl-CoA <-> Acetyl-CoA + Benzoyl-CoA
704. NAD+ + 2-Hydroxycyclohexane-1-carboxyl-CoA <-> NADH + H+ + 2-Ketocyclohexane-1-carboxyl-CoA
705. (S)-5-Oxo-2,5-dihydrofuran-2-acetate <-> 2-Oxo-2,3-dihydrofuran-5-acetate
706. H2O + D-Glucono-1,5-lactone <-> D-Gluconate
707. beta-D-Fructose 1,6-bisphosphate <-> D-Glyceraldehyde 3-phosphate + Glycerone phosphate
   fructose-bisphosphate aldolase (EC 4.1.2.13): Oryctolagus cuniculus ALDOA (P00883); Rattus norvegicus; Saccharomyces cerevisiae
708. beta-D-Fructose 1,6-bisphosphate + H2O <-> beta-D-Fructose 6-phosphate + Phosphate
   fructose-bisphosphatase (EC 3.1.3.11): Spinacia oleracea P14766, P22418; Synechococcus elongatus Synpcc7942_0505 (Q31QY2), fbp (Q59943)
   inhibitors (-): AMP; Fructose 2,6-bisphosphate
   cofactors: Mg2+
709. H2O + 6-Phospho-D-glucono-1,5-lactone <-> 6-Phospho-D-gluconate
   6-phosphogluconolactonase (EC 3.1.1.31): Bos taurus PGLS (Q2TBQ8)
710. NAD+ + H2O + cis,trans-4-Hydroxymuconic semialdehyde <-> NADH + H+ + 2-Maleylacetate
711. 3-Phospho-D-glycerate <-> 2-Phospho-D-glycerate
   phosphoglycerate mutase (2,3-diphosphoglycerate-dependent) (EC 5.4.2.11): Escherichia coli gpmA (P62707); Gallus gallus; Mus musculus; Oryctolagus cuniculus; Saccharomyces cerevisiae GPM1 (P00950); Schizosaccharomyces pombe gpm1 (P36623); Sus scrofa; Thermoplasma acidophilum Ta1347 (Q9HIJ2); Zymomonas mobilis gpmA (P30798)
   phosphoglycerate mutase (2,3-diphosphoglycerate-independent) (EC 5.4.2.12): Archaeoglobus fulgidus apgM1 (O28523); Bacillus subtilis; Brugia malayi; Caenorhabditis elegans; Escherichia coli gpmI (P37689); Geobacillus stearothermophilus; Onchocerca volvulus; Plasmodium falciparum; Triticum aestivum; Trypanosoma brucei PGAM (Q9NG18); Ustilago maydis UMAG_05339 (A0A0D1CH83); Zea mays P30792
   activators (+): 2,3-Bisphospho-D-glycerate; 2,3-Bisphosphoglycerate; Mn2+
   inhibitors (-): Vanadate
   cofactors: 2,3-Bisphospho-D-glycerate; 2,3-Bisphosphoglycerate
712. NAD+ + 3-Phospho-D-glycerate <-> NADH + H+ + 3-Phosphohydroxypyruvate
   phosphoglycerate dehydrogenase (EC 1.1.1.95): Arabidopsis thaliana PGDH2 (O04130), PGDH1 (O49485), PGDH3 (Q9LT69); Escherichia coli serA (P0A9T0); Homo sapiens PHGDH (O43175)
713. ATP + 3-Phospho-D-glycerate <-> ADP + 3-Phospho-D-glyceroyl phosphate
   phosphoglycerate kinase (EC 2.7.2.3): Abramis brama; Acidovorax facilis; Beta vulgaris; Bos taurus PGK1 (Q3T0P6); Columba livia; Dromaius novae-hollandiae; Entamoeba histolytica EHI_188180 (C4M192); Equus caballus PGK1 (P00559); Escherichia coli pgk (P0A799); Gallus gallus PGK (P51903); Homo sapiens PGK1 (P00558); Lutjanus campechanus; Macropus fuliginosus; Macropus giganteus; Methanothermus fervidus pgk (P20971); Mus musculus Pgk2 (P09041), Pgk1 (P09411); Nitrosolobus multiformis; Nitrosolobus sp.; Nitrosospira sp. cbbK (Q4JDH2), Q4JDH3; Nitrosovibrio sp. cbbK (Q4JDG9), cbbK (Q4JDH0), cbbK (Q4JDH1); Oncorhynchus mykiss; Oryctolagus cuniculus; Ovis aries; Plasmodium falciparum; Pseudocheirus peregrinus; Pyrococcus woesei pgk (P61884); Rattus norvegicus Pgk1 (P16617); Saccharomyces cerevisiae PGK1 (P00560); Salmo trutta; Spinacia oleracea P29409; Sulfolobus solfataricus pgk (P50317); Sus scrofa PGK1 (Q7SIB7); Thermotoga maritima pgk/tpi (P36204); Thylogale billardieri; Trichosurus vulpecula; Turbatrix aceti; Vombatus ursinus; Zymomonas mobilis pgk (P09404)
   phosphoglycerate kinase (GTP) (EC 2.7.2.10): Entamoeba histolytica
   activators (+): Mg2+; Phosphate; Sulfate
   inhibitors (-): 2,3-Bisphosphoglycerate; 2-(p-Sulphophenylazo)-1,8-dihydroxy-3,6,-naphthalene disulphonic acid; AMP; Adenosine; Chloroquine; Hexametaphosphate; Hydroxyethylidene bisphosphonic acid; Iodoacetic acid; Mg2+; Phenylglyoxal; Phosphate; Sulfate
   cofactors: Mg2+
714. H+ + NADPH + 3-Phospho-D-glyceroyl phosphate <-> D-Glyceraldehyde 3-phosphate + Phosphate + NADP+
   glyceraldehyde-3-phosphate dehydrogenase (NAD(P)+) (phosphorylating) (EC 1.2.1.59): Bacillus subtilis gapB (O34425); Methanothermus fervidus
   glyceraldehyde-3-phosphate dehydrogenase (phosphorylating) (EC 1.2.1.12): Geobacillus stearothermophilus gap (P00362)
   glyceraldehyde-3-phosphate dehydrogenase (NADP+) (phosphorylating) (EC 1.2.1.13): Spinacia oleracea GAPB (P12860), GAPA (P19866); Sulfolobus solfataricus gap (P39460)
   activators (+): ATP
715. H2O + S-Formylglutathione <-> Formate + Reduced glutathione
   S-formylglutathione hydrolase (EC 3.1.2.12): Escherichia coli yeiG (P33018), frmB (P51025)
   hydroxyacylglutathione hydrolase (EC 3.1.2.6): Rattus norvegicus Hagh (O35952)
716. D-Fructose 6-phosphate <-> 3-Oxohexulose 6-phosphate
717. ADP + D-Fructose 6-phosphate <-> AMP + D-Fructose 1,6-bisphosphate
718. ATP + D-Fructose 6-phosphate <-> ADP + D-Fructose 1,6-bisphosphate
   6-phosphofructokinase (EC 2.7.1.11): Aeropyrum pernix APE_0012 (Q9YG89); Amycolatopsis methanolica pfkA (Q8VU09); Aspergillus niger pfkA (P78985); Bacillus licheniformis pfkA (Q65G82); Bacillus macquariensis pfkA (Q59214); Blastocladiella emersonii; Bombus atratus; Bos taurus; Canis familiaris; Chlorocebus sp.; Crassostrea virginica; Desulfurococcus amylolyticus; Dictyostelium discoideum pfkA (P90521); Dunaliella marina; Escherichia coli pfkB (P06999), pfkA (P0A796); Fasciola hepatica; Gallus gallus pfk (Q90YA3); Geobacillus stearothermophilus pfkA (P00512); Homo sapiens PFKM (P08237), PFKL (P17858), PFKP (Q01813); Kluyveromyces lactis PFK1 (Q03215), PFK2 (Q03216); Lactobacillus acidophilus pfkA (Q5FKG6); Lactobacillus casei; Lactobacillus delbrueckii subsp. bulgaricus pfkA (P80019); Lactobacillus plantarum pfkA (Q88VY1); Lactococcus lactis subsp. lactis pfkA (P0DOB6); Leishmania donovani pfk (Q9BIC6); Mus musculus Pfkl (P12382), Pfkm (P47857), Pfkp (Q9WUA3); Musa acuminata; Mustela vison; Mytilus galloprovincialis; Oncorhynchus mykiss; Oryctolagus cuniculus PFKM (P00511); Pichia pastoris PFK3 (A7MAS3), PFK1 (Q8NJU8); Plasmodium falciparum; Pseudomonas doudoroffii; Rattus norvegicus Pfkl (P30835), Pfkm (P47858), Pfkp (P47860); Ricinus communis; Saccharomyces cerevisiae PFK1 (P16861), PFK2 (P16862); Saccharomyces pastorianus; Saccharum officinarum; Schistosoma mansoni PFK (Q27778); Schizosaccharomyces pombe pfk1 (O42938); Selenastrum minutum; Spinacia oleracea PFK (A1XM06); Streptococcus thermophilus pfkA (Q9L9E3); Streptomyces coelicolor pfkA1 (O08333); Sus scrofa; Thermotoga maritima pfkA (Q9WY52); Thermus sp.; Trachemys scripta; Trypanosoma brucei brucei pfk (O15648); Trypanosoma cruzi pfk (Q4E657); Ustilago maydis UMAG_02512 (A0A0D1DZW1); Zapus hudsonius
   activators (+): 3',5'-Cyclic AMP; AMP; Ammonium sulfate; D-Fructose 2,6-bisphosphate; Fructose 2,6-bisphosphate; GDP; K+; KCl; Mg2+; Mn2+; NH4+; NH4Cl; NaCl; Phosphate; Potassium phosphate
   inhibitors (-): 1-Deoxy-D-fructose 6-phosphate; 2,3-Bisphosphoglycerate; 2,5-Anhydro-D-glucitol 6-phosphate; 2-Oxoglutarate; 2-Phospho-D-glycerate; 2-Phosphoglycolate; AMP; ATP; Adenylyl imidodiphosphate; Ammonium sulfate; Arabinose 5-phosphate; Ca2+; Citrate; Cu2+; D-Fructose; D-Fructose 1-phosphate; D-Fructose 2,6-bisphosphate; Diphosphate; Gafrinin; Glycerate 3-phosphate; Griesenin; Hycanthone; Ivalin; KCl; NaCl; Phosphate; Phosphoenolpyruvate; Vermeerin; beta,gamma-Methylene ATP; sn-Glycerol 3-phosphate
   cofactors: K+; Mg2+; Mn2+
719. Phosphate + D-Fructose 6-phosphate <-> H2O + Acetyl phosphate + D-Erythrose 4-phosphate
   fructose-6-phosphate phosphoketolase (EC 4.1.2.22): Lactobacillus plantarum lp_3551 (Q88S87)
   activators (+): Calcium thiamin pyrophosphate; Magnesium thiamin pyrophosphate; Manganese thiamin pyrophosphate
720. NAD+ + 4-Pyridoxate <-> NADH + H+ + 2-Methyl-3-hydroxy-5-formylpyridine-4-carboxylate
   With NAD(+) or NADP(+) as acceptor (EC 1.1.1): Pseudomonas sp.
721. NAD+ + H2O + L-Lactaldehyde <-> NADH + H+ + L-Lactate
   lactaldehyde dehydrogenase (EC 1.2.1.22): Escherichia coli aldA (P25553); Saccharomyces cerevisiae
   aldehyde dehydrogenase (NAD+) (EC 1.2.1.3): Capra hircus
   activators (+): Reduced glutathione
722. L-Rhamnonate <-> H2O + 2-Dehydro-3-deoxy-L-rhamnonate
723. H2O + 3'-Phosphoadenylyl sulfate <-> Phosphate + Adenylylsulfate
   3'(2'),5'-bisphosphate nucleotidase (EC 3.1.3.7): Rattus norvegicus Bpnt1 (Q9Z1N4)
   cofactors: Mg2+
724. H+ + L-Lysine + NADPH + O2 <-> H2O + NADP+ + N6-Hydroxy-L-lysine
725. L-Lysine + O2 <-> H2O + CO2 + 5-Aminopentanamide
726. L-Lysine <-> CO2 + Cadaverine
   arginine decarboxylase (EC 4.1.1.19): Paramecium bursaria chlorella virus 1 A207R (Q84527)
   lysine decarboxylase (EC 4.1.1.18): Aquifex aeolicus speC (O66940); Bartonella henselae BH12730 (A0A0R4J8C9); Giardia lamblia GL50803_0094582 (A8BFD3); Glycine max; Lupinus polyphyllus; Methanosarcina mazei MM_3185 (Q8PS97); Nitrosomonas europaea speC (Q82VZ0); Pseudomonas aeruginosa speC (Q9HVQ3); Selenomonas ruminantium ldc (O50657); Thermotoga maritima TM_1873 (Q9X2I6); Vibrio vulnificus A0A3Q0KZG4
   ornithine decarboxylase (EC 4.1.1.17): Leishmania donovani P27116; Mus musculus Odc1 (P00860); Nicotiana glutinosa ODC (Q9FPK5); Trypanosoma brucei P07805
   adenosylmethionine decarboxylase (EC 4.1.1.50): Arabidopsis thaliana
   activators (+): Fe2+
   inhibitors (-): Cl-; Eflornithine; alpha-Difluoromethyllysine
   cofactors: Pyridoxal phosphate
727. NH3 + Acrylate <-> H2O + Acrylamide
   amidase (EC 3.5.1.4): Pseudomonas aeruginosa
728. NAD+ + 6-Hydroxycyclohex-1-enecarbonyl-CoA <-> NADH + H+ + 6-Ketoxycyclohex-1-ene-1-carboxyl-CoA
729. H2O + 2-Chloro-4-hydroxy-6-amino-1,3,5-triazine <-> HCl + 2,4-Dihydroxy-6-amino-1,3,5-triazine
730. H2O + 2,4-Dihydroxy-6-(N'-ethyl)amino-1,3,5-triazine <-> Ethylamine + Cyanuric acid
731. H2O + trans-4-Carboxymethylenebut-2-en-4-olide <-> 2-Maleylacetate
732. Coenzyme A + Benzoylsuccinyl-CoA <-> Succinyl-CoA + Benzoyl-CoA
733. ATP + Coenzyme A + 4-Chlorobenzoate <-> Diphosphate + AMP + 4-Chlorobenzoyl-CoA
   4-chlorobenzoate---CoA ligase (EC 6.2.1.33): Pseudomonas sp. A5JTM6
   activators (+): Mg2+
734. H2O + 2-Hydroxy-3-carboxybenzalpyruvate <-> Pyruvate + 3-Formylsalicylic acid
735. H2O + 2,5-Dichloro-carboxymethylenebut-2-en-4-olide <-> 2,5-Dichloro-4-oxohex-2-enedioate
736. 2 H+ + Vinyl chloride <-> HCl + Ethylene
737. H2O + CO2 + D-Ribulose 1,5-bisphosphate <-> 2 3-Phospho-D-glycerate
   ribulose-bisphosphate carboxylase (EC 4.1.1.39): Amaranthus hybridus; Aphanizomenon flos-aquae; Aphanocapsa alpicola; Bradyrhizobium diazoefficiens cbbS (Q9ZI33), cbbL (Q9ZI34); Echinochloa crus-galli; Euglena gracilis rbcL (P00878), RBCS (P16881); Glycine max; Helianthus maximus; Medicago sativa; Nicotiana tabacum rbcL (P00876), RBCS (P69249); Panicum milioides; Petroselinum crispum; Plectonema boryanum; Polypodium aureum; Portulaca oleracea; Rhodobacter sphaeroides cbbL (P27997), cbbS (P27998); Rhodospirillum rubrum; Setaria italica; Solanum lycopersicum; Sorghum bicolor; Spinacia oleracea; Synechococcus elongatus cbbS (Q31NB2), cbbL (Q31NB3), raf1 (Q31Q05); Synechococcus sp. cbbL (P00880), cbbS (P04716); Synechocystis sp. cbbL (P54205), cbbS (P54206); Xanthobacter flavus cbbL (P23011), cbbS (P23012); Zea mays rbcL (P00874), RBCS (P05348)
   inhibitors (-): O2; Phosphate
   cofactors: Mg2+; Mn2+
738. NADP+ + (2R)-3-Sulfolactate <-> H+ + NADPH + 3-Sulfopyruvate
739. NAD+ + (2R)-3-Sulfolactate <-> NADH + H+ + 3-Sulfopyruvate
740. Monobromobisphenol A <-> Bisphenol A + Hydrobromic acid
741. 2-Hydroxy-5-methyl-cis,cis-muconate <-> 2-Oxo-5-methyl-cis-muconate
742. H2O + 2-Hydroxy-cis-hex-2,4-dienoate <-> 4-Hydroxy-2-oxohexanoate
743. O2 + 4-Chlorocatechol <-> 5-Chloro-2-hydroxymuconic semialdehyde
744. O2 + 4-Chlorocatechol <-> 3-Chloro-cis,cis-muconate
745. 2,4-Dichloro-cis,cis-muconate <-> HCl + trans-2-Chloro-4-carboxymethylenebut-2-en-1,4-olide
746. H+ + NADPH + O2 + 4-Hydroxyphenylacetate <-> H2O + NADP+ + Homogentisate
747. H+ + 5-Hydroxy-2-oxo-4-ureido-2,5-dihydro-1H-imidazole-5-carboxylate <-> CO2 + (R)(-)-Allantoin
748. NAD+ + 6-Hydroxyhexanoate <-> NADH + H+ + 6-Oxohexanoate
749. NADP+ + 6-Hydroxyhexanoate <-> H+ + NADPH + 6-Oxohexanoate
750. H2O + 2-Hydroxy-6-oxo-7-methylocta-2,4-dienoate <-> 2-Hydroxy-2,4-pentadienoate + Isobutanoate
751. 3-Maleylpyruvate <-> 3-Fumarylpyruvate
752. H2O + cis-4-(1'-Hydroxynaphth-2'-yl)-2-oxobut-3-enoate <-> Pyruvate + 1-Hydroxy-2-naphthaldehyde
753. NAD+ + 2,5-Dichloro-2,5-cyclohexadiene-1,4-diol <-> NADH + H+ + 2,5-Dichlorohydroquinone
754. 5-Carboxy-2-oxohept-3-enedioate <-> CO2 + 2-Hydroxyhepta-2,4-dienedioate
755. trans-Cinnamate <-> trans-3-Hydroxycinnamate
756. H+ + NADPH + O2 + trans-Cinnamate <-> H2O + NADP+ + 2-Hydroxycinnamate
   trans-cinnamate 4-monooxygenase (EC 1.14.14.91): Helianthus tuberosus
757. H+ + NADPH + O2 + trans-Cinnamate <-> H2O + NADP+ + 2-Coumarate
758. H2O + 2-Hydroxy-4-hydroxymethylbenzalpyruvate <-> Pyruvate + 4-Hydroxymethylsalicylaldehyde
759. H2O + 2-Hydroxy-3-methylbenzalpyruvate <-> Pyruvate + 3-Methylsalicylaldehyde
760. H2O + 6-Oxo-2-hydroxy-7-(4'-chlorophenyl)-3,8,8-trichloroocta-2E,4E,7E-trienoate <-> 2-(4'-Chlorophenyl)-3,3-dichloropropenoate + 2-Hydroxy-3-chloropenta-2,4-dienoate
761. H2O + (Z)-5-Oxohex-2-enedioate <-> CO2 + 4-Hydroxy-2-oxopentanoate
762. (Z)-5-Oxohex-2-enedioate <-> CO2 + 2-Hydroxy-2,4-pentadienoate
763. NAD+ + H2O + Glycolaldehyde <-> NADH + H+ + Glycolate
   aldehyde dehydrogenase (NAD+) (EC 1.2.1.3): Bos taurus; Equus caballus ALDH2 (P12762); Homo sapiens ALDH2 (P05091), ADH1A (P07327), ALDH9A1 (P49189); Rattus norvegicus Aldh1a1 (P51647)
   With NAD(+) or NADP(+) as acceptor (EC 1.2.1): Rattus norvegicus Q7M053
   glycolaldehyde dehydrogenase (EC 1.2.1.21): Escherichia coli aldA (P25553)
   aminobutyraldehyde dehydrogenase (EC 1.2.1.19): Escherichia coli patD (P77674)
   fluoroacetaldehyde dehydrogenase (EC 1.2.1.69): Streptomyces cattleya SCAT_0945 (F8JX40)
   aldehyde dehydrogenase [NAD(P)+] (EC 1.2.1.5): Saccharomyces cerevisiae
   aldehyde dehydrogenase (NADP+) (EC 1.2.1.4): Saccharomyces cerevisiae
   inhibitors (-): 2-Chloro-1-phenyl-ethanone; Acetophenone; Ca2+; Citral; Cu2+; Mn2+; Zn2+; cis-Citral; p-Hydroxymercuribenzoate
764. 2 H+ + Anthranilyl-CoA <-> NH3 + Benzoyl-CoA
765. H+ + 2 NADPH + O2 + Anthranilyl-CoA <-> H2O + 2 NADP+ + 2-Amino-5-oxocyclohex-1-enecarbonyl-CoA
766. H2O + 2-Ketocyclohexane-1-carboxyl-CoA <-> 6-Carboxyhexanoyl-CoA
767. FAD + D-Gluconate <-> 2-Dehydro-D-gluconate + FADH2
768. D-Gluconate <-> H2O + 2-Dehydro-3-deoxy-D-gluconate
   gluconate dehydratase (EC 4.2.1.39): Sulfolobus solfataricus
   xylonate dehydratase (EC 4.2.1.82): Halobacterium volcanii
769. NADP+ + D-Gluconate <-> H+ + NADPH + 2-Dehydro-D-gluconate
   gluconate 2-dehydrogenase (EC 1.1.1.215): Escherichia coli
770. ATP + D-Gluconate <-> ADP + 6-Phospho-D-gluconate
   gluconokinase (EC 2.7.1.12): Sus scrofa
   activators (+): Mg2+
   inhibitors (-): Cu2+
771. NAD+ + 6-Phospho-D-gluconate <-> NADH + H+ + 6-Phospho-2-dehydro-D-gluconate
   phosphogluconate 2-dehydrogenase (EC 1.1.1.43): Burkholderia multivorans
   inhibitors (-): ATP
772. 6-Phospho-D-gluconate <-> H2O + 6-Phospho-2-dehydro-3-deoxy-D-gluconate
773. NAD+ + 6-Phospho-D-gluconate <-> NADH + H+ + CO2 + D-Ribulose 5-phosphate
   phosphogluconate dehydrogenase (decarboxylating) (EC 1.1.1.44): Geobacillus stearothermophilus; Lactococcus lactis subsp. cremoris gnd (P96789); Moorella thermoacetica; Synechocystis sp.; Thermotoga maritima
774. NADP+ + 6-Phospho-D-gluconate <-> H+ + NADPH + CO2 + D-Ribulose 5-phosphate
   phosphogluconate dehydrogenase (decarboxylating) (EC 1.1.1.44): Arthrospira platensis; Corynebacterium glutamicum A4QE39, Cgl1452 (Q8NQI2); Dicentrarchus labrax; Enterococcus faecalis gnd (Q836Q9); Escherichia coli; Geobacillus stearothermophilus; Gryllus firmus; Haemophilus influenzae gnd (P43774); Homo sapiens PGD (P52209); Klebsiella pneumoniae; Lactococcus lactis subsp. cremoris gnd (P96789); Moorella thermoacetica; Ovis aries PGD (P00349); Petroselinum crispum; Rattus norvegicus Q7TP11; Saccharomyces cerevisiae GND1 (P38720); Spinacia oleracea pgdP (Q94KU2); Synechocystis sp.; Thermotoga maritima; Trypanosoma brucei
   activators (+): Fructose 1,6-bisphosphate
   inhibitors (-): 3-Keto-2-deoxy-6-phospho-D-gluconate; ADP; AMP; ATP; Adenosine 2'-phosphate; Amikacin sulfate; Ampicillin; Cefepime; Cefotaxime; Ceftazidime; Chloramphenicol; Ciprofloxacin; D-Fructose 1,6-bisphosphate; D-Glyceraldehyde 3-phosphate; Fructose 1,6-bisphosphate; Gentamicin sulfate; Isepamicin sulfate; Levofloxacin; Netilmicin sulfate; Ofloxacin; Penicillin G; Teicoplanin
775. NADP+ + 6-Phospho-D-gluconate <-> H+ + NADPH + 6-Phospho-2-dehydro-D-gluconate
   phosphogluconate 2-dehydrogenase (EC 1.1.1.43): Burkholderia multivorans
   inhibitors (-): ATP
776. D-Fructose 1,6-bisphosphate <-> D-Glyceraldehyde 3-phosphate + Glycerone phosphate
   fructose-bisphosphate aldolase (EC 4.1.2.13): Anoxybacillus gonensis fba (A1YZ23); Arabidopsis thaliana FBA6 (Q9SJQ9); Bacillus methanolicus fbaP (I3DTM2), fbaC (I3EBM6); Bacillus subtilis fbaA (P13243); Bos taurus; Bubalus bubalis; Ceratitis capitata; Chara foetida; Cyanophora paradoxa; Cyprinus carpio; Drosophila melanogaster; Edwardsiella ictaluri fba (O52402); Entamoeba histolytica EHI_098570 (C4LXD7); Escherichia coli fbaA (P0AB71), kbaY (P0AB74); Euglena gracilis alp (Q42728), alc (Q42729); Galdieria sulphuraria; Giardia lamblia fba (O97447); Halothece sp. PCC 7418 K9YER0; Helix pomatia; Homo sapiens ALDOA (P04075), ALDOB (P05062), ALDOC (P09972); Lactococcus lactis subsp. cremoris fbaA (A2RN46); Lactococcus lactis subsp. lactis; Lampetra japonica P53445, P53446; Leishmania mexicana ald (Q9U5N6); Magnaporthe grisea 70-15 MGG_00223 (G4NDL4); Methanocaldococcus jannaschii aroA' (Q57843); Micrococcus aerogenes; Mus musculus Aldoc (P05063), Aldoa (P05064); Mycobacterium tuberculosis fba (P9WQA3); Oryctolagus cuniculus ALDOA (P00883), ALDOB (P79226); Pagrus major; Pisum sativum P46256, P46257, Q01516, Q01517; Plasmodium falciparum FBPA (P14223); Pyrococcus furiosus fba (P58314); Rattus norvegicus Aldoa (P05065), Aldoc (P09117); Ricinus communis; Saccharomyces cerevisiae FBA1 (P14540); Scomber japonicus; Spermophilus lateralis; Spinacia oleracea P16096, P29356; Staphylococcus aureus; Sulfolobus solfataricus fbp (Q980K6); Sus scrofa; Synechocystis sp.; Thermococcus kodakaraensis fba (Q8J308); Thermoproteus tenax fba (P58315); Thermus aquaticus fba (Q9RHA2); Triticum aestivum ald (Q8VWM9); Trypanosoma brucei ALD (P07752), Tb10.70.1370 (Q38B42); Ustilago maydis; Vigna radiata; Zea mays P08440
   tagatose-bisphosphate aldolase (EC 4.1.2.40): Escherichia coli Q1R438; Lactococcus lactis subsp. cremoris Q02VC1
   activators (+): Citrate; Co2+; Mg2+
   inhibitors (-): 1-Hydroxy-2-naphthaldehyde 6-phosphate; 2,5-Anhydro-D-glucitol 1,6-bisphosphate; ADP; AMP; ATP; Ca2+; D-Fructose 2,6-bisphosphate; D-Tagatose 1,6-bisphosphate; Diphosphate; Erythrose-4-phosphate; Ethylenediaminetetraacetic acid; Magnesium chloride; Naphthyl 2,6-bisphosphate; Oxidized glutathione; Phosphate; Phosphoglycoloamidoxime; Phosphoglycolohydrazide; Phosphoglycolohydroxamate; Phosphoglycolosulfamate
   cofactors: Co2+; Zn2+
777. H2O + D-Fructose 1,6-bisphosphate <-> Phosphate + D-Fructose 6-phosphate
   fructose-bisphosphatase (EC 3.1.3.11): Bacillus subtilis fbp (Q45597); Blastocladiella emersonii; Bos taurus FBP2 (Q2KJJ9), FBP1 (Q3SZB7); Escherichia coli fbp (P0A993); Homo sapiens FBP2 (O00757), FBP1 (P09467); Malus domestica; Oncorhynchus mykiss Q90Z73; Oryctolagus cuniculus FBP1 (P00637), FBP2 (Q9N0J6); Pisum sativum Q8RW99; Rattus norvegicus Fbp1 (P19112), Fbp2 (Q9Z1N1); Ricinus communis; Salmo salar; Spinacia oleracea P14766, P22418; Sus scrofa FBP1 (P00636)
   3'(2'),5'-bisphosphate nucleotidase (EC 3.1.3.7): Mycobacterium tuberculosis cysQ (P9WKJ1)
   activators (+): 1,4-Dithiothreitol; Hg2+; Mg2+; Mn2+; Phosphenolpyruvate; Phosphoenolpyruvate
   inhibitors (-): ADP; AMP; Ca2+; Cd2+; D-Fructose 2,6-bisphosphate; Fructose 2,6-bisphosphate; Trinitrophenyl-AMP; UDP; beta-D-Fructose 2,6-bisphosphate
   cofactors: Mg2+
778. 2-Dehydro-3-deoxy-L-rhamnonate <-> Pyruvate + L-Lactaldehyde
779. H2O + 5-Aminopentanamide <-> NH3 + 5-Aminopentanoate
780. Acrylamide <-> H2O + Acrylonitrile
781. 2 H2O + 6-Ketoxycyclohex-1-ene-1-carboxyl-CoA <-> 3-Hydroxypimeloyl-CoA
782. H2O + 4-Chlorobenzoyl-CoA <-> Cl- + 4-Hydroxybenzoyl-CoA
   4-chlorobenzoyl-CoA dehalogenase (EC 3.8.1.7): Pseudomonas reinekei A5JTM5; Pseudomonas sp. A5JTM5
783. H2O + O2 + 3-Formylsalicylic acid <-> H2O2 + 2-Hydroxyisophthalic acid
784. 3-Sulfopyruvate <-> CO2 + Sulfoacetaldehyde
   sulfopyruvate decarboxylase (EC 4.1.1.79): Methanocaldococcus jannaschii
785. Bisphenol A <-> 5-Hydroxybisphenol A
786. Bisphenol A <-> 4-Methyl-2,4-bis-(p-hydroxyphenyl)pent-1-ene
787. 2-Oxo-5-methyl-cis-muconate <-> CO2 + 2-Hydroxy-cis-hex-2,4-dienoate
788. H+ + 5-Chloro-2-hydroxymuconic semialdehyde <-> Cl- + 2-Hydroxymuconate semialdehyde
789. H2O + NADP+ + 6-Oxohexanoate <-> H+ + NADPH + Adipate
790. H2O + 3-Fumarylpyruvate <-> Pyruvate + Fumarate
791. NAD+ + H2O + 1-Hydroxy-2-naphthaldehyde <-> NADH + H+ + 1-Hydroxy-2-naphthoate
792. NAD+ + H2O + 4-Hydroxymethylsalicylaldehyde <-> NADH + H+ + 4-Hydroxymethylsalicylate
793. NAD+ + H2O + 3-Methylsalicylaldehyde <-> NADH + H+ + 3-Methylsalicylate
794. 2-(4'-Chlorophenyl)-3,3-dichloropropenoate <-> 4-Chlorophenyl acetate
795. 2 H2O + 2-Amino-5-oxocyclohex-1-enecarbonyl-CoA <-> Coenzyme A + CO2 + NH3 + 1,4-Cyclohexanedione
796. NAD+ + 6-Carboxyhexanoyl-CoA <-> NADH + H+ + 6-Carboxyhex-2-enoyl-CoA
797. ATP + 2-Dehydro-D-gluconate <-> ADP + 6-Phospho-2-dehydro-D-gluconate
   dehydrogluconokinase (EC 2.7.1.13): Cupriavidus necator kguK (Q0K080)
   cofactors: Mg2+
798. 2-Dehydro-3-deoxy-D-gluconate <-> Pyruvate + D-Glyceraldehyde
   2-Keto-3-deoxygluconate aldolase (EC 4.1.2.55): Sulfolobus solfataricus O54288
799. ATP + 2-Dehydro-3-deoxy-D-gluconate <-> ADP + 6-Phospho-2-dehydro-3-deoxy-D-gluconate
   dehydrogluconokinase (EC 2.7.1.13): Cupriavidus necator kguK (Q0K080)
   cofactors: Mg2+
800. 6-Phospho-2-dehydro-3-deoxy-D-gluconate <-> D-Glyceraldehyde 3-phosphate + Pyruvate
801. 2 H2O + Acrylonitrile <-> NH3 + Acrylate
802. NAD+ + 3-Hydroxypimeloyl-CoA <-> NADH + H+ + 3-Oxopimeloyl-CoA
803. 2-Hydroxyisophthalic acid <-> CO2 + Salicylate
804. 5-Hydroxybisphenol A <-> 4,5-Bisphenol-o-quinone
805. ATP + Coenzyme A + Adipate <-> Diphosphate + AMP + Adipyl-CoA
806. H2O + 6-Carboxyhex-2-enoyl-CoA <-> 3-Hydroxypimeloyl-CoA
807. Coenzyme A + 3-Oxopimeloyl-CoA <-> Acetyl-CoA + Glutaryl-CoA
808. FAD + Adipyl-CoA <-> FADH2 + 5-Carboxy-2-pentenoyl-CoA
809. H2O + 5-Carboxy-2-pentenoyl-CoA <-> (3S)-3-Hydroxyadipyl-CoA
810. NAD+ + (3S)-3-Hydroxyadipyl-CoA <-> NADH + H+ + 3-Oxoadipyl-CoA
811. ATP + CO2 + NH3 <-> ADP + Carbamoyl phosphate
   carbamate kinase (EC 2.7.2.2): Enterococcus faecalis arcC1 (P0A2X7), arcC2 (P59625); Mycoplasma arthritidis
   cofactors: Mn2+
812. 2 ATP + H2O + CO2 + NH3 <-> 2 ADP + Phosphate + Carbamoyl phosphate
   carbamoyl-phosphate synthase (ammonia) (EC 6.3.4.16): Homo sapiens CPS1 (P31327); Rattus norvegicus; Sus scrofa
   carbamoyl-phosphate synthase (glutamine-hydrolysing) (EC 6.3.5.5): Escherichia coli carB (P00968), carA (P0A6F1); Geobacillus stearothermophilus carA (P54324), carB (Q9ZB63)
   activators (+): N-Acetyl-L-glutamate
   cofactors: Mg2+

Pathway: Microbial metabolism in diverse environments (SABIO-RK).